L-methionyl-[collagen] (cpd43101) in ModelSEED biochemistry

Consumed in:
- H2O2 + (5R)-5-hydroxy-L-lysyl-[collagen] + L-methionyl-[collagen] <=> 2 H2O + H+ + [collagen]-(5R)-5-hydroxy-L-lysyl-N-S-L-methionyl-[collagen] (rxn55997)
- hypobromite + (5R)-5-hydroxy-L-lysyl-[collagen] + L-methionyl-[collagen] <=> H2O + H+ + HBr + [collagen]-(5R)-5-hydroxy-L-lysyl-N-S-L-methionyl-[collagen] (rxn55998)
- H2O2 + L-lysyl-[collagen] + L-methionyl-[collagen] <=> 2 H2O + H+ + [collagen]-L-lysyl-N-S-L-methionyl-[collagen] (rxn56000)
- hypobromite + L-lysyl-[collagen] + L-methionyl-[collagen] <=> H2O + H+ + HBr + [collagen]-L-lysyl-N-S-L-methionyl-[collagen] (rxn56001)